Automatic matches of the figure's words to Homo sapiens gene names (unchecked): NFKB1, SNAI1, TNFRSF11A, TNFSF11, CCND1

Caption: Combination of MPA and RANK-Fc suppresses distant metastasis induced by RANK/RANKL in EC via inactivation AKT/β-catenin/Snail signaling pathway, which suppress cell migration, invasion, and metastasis. Simultaneously, RANK-Fc weakens the proliferative effect of MPA on mammary gland.
Paper: Clinical prognostic significance and pro-metastatic activity of RANK/RANKL via the AKT pathway in endometrial cancer. Jing Wang, et al. Oncotarget. 2016 Feb 2;7(5):5564-5575. PMC4868706, F7
Pathway figure: Clinical prognostic significance and pro-metastatic activity of RANK/RANKL via the AKT pathway in endometrial cancer
